Protein: SOX9 (SRY-box transcription factor 9)
Species: Homo sapiens
Database: PhosphoSitePlus regulatory sites
Protein type: DNA-binding; Transcription factor
UniProt: P48436

Modified sites with a known effect (5):
- S64 phosphorylation: EPDLKKEsEEDKFPV | domain Sox_N | function: molecular association, regulation; intracellular localization | protein binding: KPNB1 (induced) | PMID 15889150
- K68 methylation: KKESEEDkFPVCIRE | function: protein degradation; ubiquitination | note: regulates ubiquitination and degradation of SOX9 | PMID 37386801
- S181 phosphorylation: YQPRRRKsVKNGQAE | function: activity, induced; molecular association, regulation; intracellular localization | process: carcinogenesis, induced; cell motility, induced; cell differentiation, induced; transcription, induced; cytoskeletal reorganization; signaling pathway regulation | protein binding: KPNB1 (induced) | note: ADCK5-SOX9-PTTG1 pathway; increased migration of cancer cells | PMID 10805756; 15889150; 19470758; 20039424; 21818404; 32277958
- S211 phosphorylation: FKALQADsPHSSSGM | function: protein stabilization | process: transcription, induced | note: PAPSS2 mRNA expression | PMID 27929080
- T236 phosphorylation: GQSQGPPtPPTTPKT | function: protein degradation; molecular association, regulation; ubiquitination | process: apoptosis, induced; transcription, altered | protein binding: FBXW7 (induced) | PMID 27566146; 27625374
